Organism: Homo sapiens
Location: Cell membrane; Multi-pass membrane protein
General function: Involved in G-protein coupled receptor protein signaling pathway
Specific function: Receptor for NPAF (A-18-F-amide) and NPFF (F-8-F-amide) neuropeptides, also known as morphine-modulating peptides. Can also be activated by a variety of naturally occurring or synthetic FMRF-amide like ligands. This receptor mediates its action by association with G proteins that activate a phosphatidylinositol- calcium second messenger system
Domains: 7tm_1 (PF00001)

Associated metabolites:
Calcium

Gene Ontology:
Component: integral to membrane; intrinsic to membrane; membrane part; cell part
Function: neuropeptide receptor activity; peptide receptor activity, g-protein coupled; peptide receptor activity; receptor activity; signal transducer activity; molecular transducer activity
Process: g-protein coupled receptor protein signaling pathway; cell surface receptor linked signaling pathway; signaling pathway; signaling

References:
PMID 11024015, PMID 10079187, PMID 10851242, PMID 10837915

Protein: Neuropeptide FF receptor 2 (gene NPFFR2, UniProt Q9Y5X5, HMDBP07848, locus 4q21); also called G-protein coupled receptor 74, G-protein coupled receptor HLWAR77, Neuropeptide G-protein coupled receptor